Organism: Homo sapiens
Source: DisGeNet, disease

Members (5):
CP, FTL, HMOX1, MON1A, TFRC

Category: Iron Metabolism Disorders